One subsystem of iECSE_1348, a genome-scale metabolic model of Escherichia coli SE11: 6 reactions and 10 genes.

1. Glutaminase, EC 6.3.5.2, 4.3.3.6, 6.3.5.5, 1.4.7.1, 6.3.5.4, 3.5.1.2, 6.3.4.2, 1.4.1.13, 3.5.1.38
   L-Glutamine + H2O -> L-Glutamate + Ammonium  (periplasm)
   Genes: ECSE_3225

2. Glutamine synthetase, EC 6.3.1.2
   ATP + L-Glutamate + Ammonium -> ADP + L-Glutamine + H+ + Phosphate  (cytosol)
   Genes: ECSE_4153 or ECSE_1349

3. Glutaminase, EC 6.3.5.2, 4.3.3.6, 6.3.5.5, 1.4.7.1, 6.3.5.4, 3.5.1.2, 6.3.4.2, 1.4.1.13, 3.5.1.38
   L-Glutamine + H2O -> L-Glutamate + Ammonium  (cytosol)
   Genes: ECSE_1986 or ECSE_0510 or ECSE_1614

4. Glutamate Decarboxylase, EC 4.1.1.15
   L-Glutamate + H+ -> 4-Aminobutanoate + CO2  (cytosol)
   Genes: ECSE_1583

5. Glutamate dehydrogenase (NADP), EC 1.4.1.13, 1.4.1.3, 1.4.1.4
   L-Glutamate + H2O + NADP+ <-> 2-Oxoglutarate + H+ + NADPH + Ammonium  (cytosol)
   Genes: ECSE_1932

6. Glutamate synthase (NADPH), EC 1.4.1.13
   2-Oxoglutarate + L-Glutamine + H+ + NADPH -> 2 L-Glutamate + NADP+  (cytosol)
   Genes: ECSE_3497 and ECSE_3498

Genes: ECSE_4153, ECSE_1349, ECSE_1583, ECSE_1932, ECSE_1986, ECSE_0510, ECSE_1614, ECSE_3225, ECSE_3497, ECSE_3498

Subsystem: Glutamate Metabolism